EC 1.14.14.109: 3-hydroxyindolin-2-one monooxygenase

Reaction catalysed:
- 3-hydroxyindolin-2-one + reduced [NADPH--hemoprotein reductase] + O2 = 2-hydroxy-2H-1,4-benzoxazin-3(4H)-one + oxidized [NADPH--hemoprotein reductase] + H2O + H(+)
Other names: CYP71C1
Comments:
- A cytochrome P450 (heme-thiolate) protein.
- The enzyme is involved in the biosynthesis of protective and allelophatic benzoxazinoids in some plants, most commonly from the family of Poaceae (grasses).
- Formerly EC 1.14.13.139.
Class: Oxidoreductases (EC 1.-.-.-) > Acting on paired donors, with incorporation or reduction of molecular oxygen. The oxygen incorporated need not be derived from O2 (EC 1.14.-.-) > With reduced flavin or flavoprotein as one donor, and incorporation of one atom of oxygen (EC 1.14.14.-)
Rhea reactions: 3-hydroxyindolin-2-one + reduced [NADPH--hemoprotein reductase] + O2 = 2-hydroxy-2H-1,4-benzoxazin-3(4H)-one + oxidized [NADPH--hemoprotein reductase] + H2O + H(+) (RHEA:31927)
Cofactors recorded on its proteins: heme (1)
Pathways recorded on its proteins:
- Secondary metabolite biosynthesis; 2,4-dihydroxy-1,4-benzoxazin-3-one biosynthesis; 2,4-dihydroxy-1,4-benzoxazin-3-one from indoleglycerol phosphate (1)

Swiss-Prot proteins (1 in 1 organisms):
- Zea mays (Maize): CYP71C1 (Q43250)
